Organism: Mus musculus

Ligands in cell-cell communication lists:
1. Thbs1 (Thrombospondin-1): listed by CellTalkDB, ConnectomeDB2025; inferred from the human pair; PMID 9478926
2. Avp (Vasopressin-neurophysin 2-copeptin): listed by NicheNet v1; predicted
3. Egf (Pro-epidermal growth factor): listed by NicheNet v1; predicted
4. Wisp3: listed by NicheNet v1; predicted
5. Wnt5a (Protein Wnt-5a): listed by NicheNet v1; predicted

Receptor: Scarb2
Protein name: Lysosome membrane protein 2